Curated chemical-gene interactions, Comparative Toxicogenomics Database
Organism: Homo sapiens

The compound results in increased cleavage of protein:
- CASP3, CASP9 (PMID 19106745)

Interactions in context:
- the compound inhibits the reaction [Epinephrine results in decreased expression of INS protein] (PMID 6018752)

Effects on cell and tissue processes:
- the compound results in increased apoptotic process, in Pancreatic Ducts, Cell Line, Tumor (PMID 19106745)
- the compound inhibits the reaction [Epinephrine affects regulation of blood pressure], in Cardiovascular System (PMID 6018752)

Compound: Butoxamine (MeSH D002078)
